Kinetic measurements of one enzymatic reaction
Homo sapiens: ribosyldihydronicotinamide dehydrogenase (quinone) (EC 1.10.5.1), NQO2 (P16083). Source: Catalytic properties of NAD(P)H:quinone oxidoreductase-2 (NQO2), a dihydronicotinamide riboside dependent oxidoreductase (PMID 9367528).
  forward direction; tissue liver; recombinant; pH 6.5, 25 °C; concentration(1-(beta-D-Ribofuranosyl)-1,4-dihydronicotinamide) 0.0002 M, kcat/Km(Methyl red) 8.333e+05 M^-1 s^-1, Km(Methyl red) 4.7e-06 ± 2e-07 M, kcat 3.833 s^-1

Reaction: 1-(beta-D-Ribofuranosyl)-1,4-dihydronicotinamide + Methyl red <-> N-Ribosylnicotinamide + Reduced methyl red (SABIO-RK)